SEPTIN7 (Homo sapiens): relations recorded in Comparative Toxicogenomics Database
This database curates links between chemicals and genes. Its gene-to-gene pairs are inferred by rule, often only because both genes are linked to the same chemical, so the cited papers may not show a direct effect.

SEPTIN7 has its expression controlled by FGF2 [PMID 37664457].
SEPTIN7 is affected by Arsenic Trioxide [PMID 20458559]; Bisphenol B [PMID 34186270]; CD437 [PMID 12958071]; CGP 52608 [PMID 28238834]; N-methyl-4-phenylpyridinium [PMID 24675778]; U0126 [PMID 12710931]; aflatoxin M1 [PMID 30928695]; all-trans-retinoic acid [PMID 33167477]; aristolochic acid A [PMID 33212167]; atrazine [PMID 18585445]; benzo[a]pyrene diol epoxide I [PMID 20382639]; bisphenol A [PMID 34186270, 37567409]; cadmium dichloride [PMID 12160620, 26472689]; curcumin [PMID 16101141]; cyclosporin A [PMID 27989131]; dicrotophos [PMID 28302478]; disodium selenite [PMID 18175754]; ivermectin [PMID 32959892]; kojic acid [PMID 16595896]; lead(0) [PMID 28903495]; potassium nitrate [PMID 15878651]; silicon dioxide [PMID 25895662]; sodium arsenite [PMID 28589171]; valproic acid [PMID 29154799].
SEPTIN7 is in a complex with RORA.